Organism: Homo sapiens

Complexes listed under this subunit:
- [this subunit] x4 [PDB; PDB:2bp1]

Subunit: AKR7A2